Regulon: HrcA regulon
Organism: Pelobacter propionicus DSM 2379
Source: RegPrecise 3
Regulator type: Transcription factor
Regulation mode: repressor
Size: 8 genes in 4 operons
Method: comparative genomics reconstruction; positions are relative to the first gene's start codon
Biological process: Heat shock response
Effector: Heat shock
Regulator family: HrcA
Regulator locus tag: Ppro_1406
Regulog: HrcA - Desulfuromonadales

Regulated operons:
- hrcA-grpE-dnaK-dnaJ. Site: TTAGCACTCTCCAGTCATGAGTGCTAT at -44 (score 6.8). Genes: hrcA (Ppro_1406): Heat shock response transcriptional regulator HrcA, HrcA family; grpE (Ppro_1405): Heat shock protein GrpE; dnaK (Ppro_1404): Chaperone protein DnaK; dnaJ (Ppro_1403): Chaperone protein DnaJ.
- groS-groL. Site: TTAGCACTCGGTCATCGTGAGTGCTAA at -77 (score 7.3). Genes: groS (Ppro_2803): Heat shock protein 60 family co-chaperone GroES; groL (Ppro_2802): Heat shock protein 60 family chaperone GroEL.
- rpoH. Site: TTGGCAGTCGGACGGCTTGAGTGCTAA at -63 (score 6.6). Genes: rpoH (Ppro_0664): Heat shock response RNA polymerase sigma factor RpoH (Sigma 32).
- rpoH. Site: TTAGCAGTCACCGCACGAGAGTGCTAA at -56 (score 6.9). Genes: rpoH (Ppro_0114): Heat shock response RNA polymerase sigma factor RpoH (Sigma 32).
